IMP biosynthesis via de novo pathway in Coxiella burnetii (strain RSA 331 / Henzerling II)

Class: Purine metabolism

Sub-pathway: 5-amino-1-(5-phospho-D-ribosyl)imidazole from N(2)-formyl-N(1)-(5-phospho-D-ribosyl)glycinamide
Step 2 of 2: Phosphoribosylformylglycinamidine cyclo-ligase, gene purM (COXBURSA331_A1928), UniProt A9NA98, EC 6.3.3.1
  2-formamido-N(1)-(5-O-phospho-beta-D-ribosyl)acetamidine + ATP = 5-amino-1-(5-phospho-beta-D-ribosyl)imidazole + ADP + phosphate + H(+) [RHEA:23032]
  Location: Cytoplasm
  Evidence for the pathway: by sequence model
